echinocandin B degradation

3 reactions in ModelSEED biochemistry, ordered through shared intermediates.

1. unnamed reaction (rxn40799): H2O + echinocandin B <=> H+ + Linoleate + echinocandin B nucleus. EC 3.5.1.-
2. unnamed reaction (rxn42558): cilofungin => echinocandin B nucleus
3. unnamed reaction (rxn44725): anidulafungin => echinocandin B nucleus

Classes: Secondary Metabolite Degradation; Degradation/Utilization/Assimilation

Contained in: Antibiotic degradation